FILIP1-RHOD complex
Homo sapiens, CORUM

RhoD induces the formation of filopodia and actin bundles and binds FILIP1 in a GTP-dependent manner.

Functions: filopodium assembly; actin filament bundle assembly
Cell line: HEK293T cells
Purification: pull down
Reference: PMID 23087206

Subunits (2):
- FILIP1 (filamin A interacting protein 1): Filamin-A-interacting protein 1
- RHOD (ras homolog family member D): Rho-related GTP-binding protein RhoD
